L-histidine biosynthesis in Clostridium novyi (strain NT)

Class: Amino-acid biosynthesis

Sub-pathway: L-histidine from 5-phospho-alpha-D-ribose 1-diphosphate
Step 1 of 9: ATP phosphoribosyltransferase, gene hisG (NT01CX_1061), UniProt A0PXP3, EC 2.4.2.17
  1-(5-phospho-beta-D-ribosyl)-ATP + diphosphate = 5-phospho-alpha-D-ribose 1-diphosphate + ATP [RHEA:18473]
  Location: Cytoplasm
  Evidence for the pathway: by sequence model
Step 1 of 9: ATP phosphoribosyltransferase regulatory subunit, gene hisZ (NT01CX_1060), UniProt A0PXP2
  Location: Cytoplasm
  Function: Required for the first step of histidine biosynthesis. May allow the feedback regulation of ATP phosphoribosyltransferase activity by histidine.
  Evidence for the pathway: by sequence model
Step 2 of 9: Phosphoribosyl-ATP pyrophosphatase, gene hisE (NT01CX_1067), UniProt A0PXP9, EC 3.6.1.31
  1-(5-phospho-beta-D-ribosyl)-ATP + H2O = 1-(5-phospho-beta-D-ribosyl)-5'-AMP + diphosphate + H(+) [RHEA:22828]
  Location: Cytoplasm
  Evidence for the pathway: by sequence model
Step 4 of 9: 1-(5-phosphoribosyl)-5-[(5-phosphoribosylamino)methylideneamino] imidazole-4-carboxamide isomerase, gene hisA (NT01CX_1065), UniProt A0PXP7, EC 5.3.1.16
  1-(5-phospho-beta-D-ribosyl)-5-[(5-phospho-beta-D-ribosylamino)methylideneamino]imidazole-4-carboxamide = 5-[(5-phospho-1-deoxy-D-ribulos-1-ylimino)methylamino]-1-(5-phospho-beta-D-ribosyl)imidazole-4-carboxamide [RHEA:15469]
  Location: Cytoplasm
  Evidence for the pathway: by sequence model
Step 6 of 9: Imidazoleglycerol-phosphate dehydratase, gene hisB (NT01CX_1064), UniProt A0PXP6, EC 4.2.1.19
  D-erythro-1-(imidazol-4-yl)glycerol 3-phosphate = 3-(imidazol-4-yl)-2-oxopropyl phosphate + H2O [RHEA:11040]
  Location: Cytoplasm
  Evidence for the pathway: by sequence model
Step 7 of 9: Histidinol-phosphate aminotransferase, gene hisC (NT01CX_1063), UniProt A0PXP5, EC 2.6.1.9
  L-histidinol phosphate + 2-oxoglutarate = 3-(imidazol-4-yl)-2-oxopropyl phosphate + L-glutamate [RHEA:23744]
  Cofactors: pyridoxal 5'-phosphate
  Evidence for the pathway: by sequence model
